MNXR160642: Phenylalanine Transport by B0At3

Reaction: Na(+) [side 1] + chloride [side 1] + L-phenylalanine [side 1] = Na(+) [side 2] + chloride [side 2] + L-phenylalanine [side 2]
Mass and charge balanced. Transport between compartments.
Compounds:
- Na(+) (MNXM27; chebi:29101), Na, charge 1, SMILES [Na+]
- chloride (MNXM735978; chebi:17996), Cl, charge -1, SMILES [Cl-]
- L-phenylalanine (MNXM741664; chebi:58095), C9H11NO2, charge 0, SMILES [NH3+][C@@H](CC1=CC=CC=C1)C(=O)[O-]

The same reaction in each source database:
- BiGG PHEB0AT3tc (Phenylalanine Transport by B0At3): Chloride [cytosol] + Sodium [cytosol] + L-Phenylalanine [cytosol] = Chloride [extracellular] + Sodium [extracellular] + L-Phenylalanine [extracellular]
- VMH PHEB0AT3tc: Sodium [extracellular] + Chloride [extracellular] + L-phenylalanine [extracellular] => Sodium [cytosol] + Chloride [cytosol] + L-phenylalanine [cytosol]
